Ribose-phosphate pyrophosphokinase 2 (PRS2, YER099C, UniProt P38620); also called Phosphoribosyl pyrophosphate synthase 2

Organism: Saccharomyces cerevisiae S288C
EC: 2.7.6.1
Location: Cytoplasm
General function: Involved in magnesium ion binding
Specific function: 5-phosphoribose 1-diphosphate synthase involved in nucleotide, histidine, and tryptophan biosynthesis. Active in heteromultimeric complexes with other 5-phosphoribose 1- diphosphate synthases (PRS2, PRS3, PRS4 and PRS5)

Reactions:
D-Ribose 5-phosphate + Adenosine triphosphate => Adenosine monophosphate + hydron + Phosphoribosyl pyrophosphate
Adenosine triphosphate + alpha-D-ribose 5-phosphate <=> Adenosine monophosphate + hydron + Phosphoribosyl pyrophosphate

Pathways:
Histidine Biosynthesis (PW002418); Pentose phosphate pathway (ec00030); Purine metabolism (ec00230)

Metabolites:
Adenosine monophosphate; Adenosine triphosphate; D-Ribose 5-phosphate; Phosphoribosyl pyrophosphate; alpha-D-ribose 5-phosphate; hydron

Gene Ontology:
Function: catalytic activity; transferase activity; magnesium ion binding; transferase activity, transferring phosphorus-containing groups; diphosphotransferase activity; ribose phosphate diphosphokinase activity; binding; ion binding; cation binding; metal ion binding
Process: nucleoside metabolic process; metabolic process; cellular biosynthetic process; nucleoside monophosphate metabolic process; nitrogen compound metabolic process; nucleoside monophosphate biosynthetic process; cellular nitrogen compound metabolic process; nucleotide biosynthetic process; nucleobase, nucleoside, nucleotide and nucleic acid metabolic process; nucleobase, nucleoside and nucleotide metabolic process; nucleoside phosphate metabolic process; ribonucleoside monophosphate biosynthetic process; nucleotide metabolic process; biosynthetic process

References:
PMID 7992503, PMID 15280369, PMID 9169868, PMID 17322287, PMID 10212224, PMID 14562095, PMID 14562106